Kcns2-Kcnb1 complex
Organism: Mus musculus
Source: CORUM 5.0

Subunits:
1. Kcnb1
2. Kcns2